prostate-associated microseminoprotein
KEGG ortholog K25685
Symbol: MSMP

[Functional classification]
* KEGG Orthology (KO) > Not Included in Pathway or Brite > Unclassified: signaling and cellular processes > Signaling proteins

[Genes in model organisms]
* Homo sapiens (human): MSMP
* Mus musculus (house mouse): Msmp
* Rattus norvegicus (rat): Msmp
* Danio rerio (zebrafish): msmp1

[Cross-references]
* GO: 0031727

[References]
* Pei X et al. PC3-secreted microprotein is a novel chemoattractant protein and functions as a high-affinity ligand for CC chemokine receptor 2. J Immunol 192:1878-86 (2014) PMID:24442440
